A biochemical reaction

Equation
Linoleate + Oxygen <=> (8E,10R,12Z)-10-Hydroperoxy-8,12-octadecadienoate

Compounds
* Oxygen (C00007, O2)
* Linoleate (C01595, C18H32O2)
* (8E,10R,12Z)-10-Hydroperoxy-8,12-octadecadienoate (C19937, C18H32O4)

Substrate-product pairs
* Linoleate / (8E,10R,12Z)-10-Hydroperoxy-8,12-octadecadienoate (RC02662)

Pathways
* Linoleic acid metabolism (map00591)

The reaction described above: linoleate:oxygen (10R)-oxidoreductase
KEGG reaction R09811

Enzymes
* linoleate 10R-lipoxygenase (EC 1.13.11.62)

Orthologs
* linoleate 10R-lipoxygenase (PPOC, K17862)

Cross-references
* RHEA: 31698
